Glycolaldehyde (cpd00229) in ModelSEED biochemistry

formula C2H4O2, charge 0, mass 60.0; SMILES O=CCO; InChIKey WGCNASOHLSPBMP-UHFFFAOYSA-N

Synonyms: 2-OH-acetaldehyde; 2-hydroxyethanal; GLYCOALDEHYDE; Glycolic aldehyde; Hydroxyacetaldehyde; Methylol formaldehyde; Monomethylolformaldehyde; glycoaldehyde

KEGG C00266; MetaCyc GLYCOLALDEHYDE; ChEBI 17071; BiGG gcald

Formed in:
- H+ + Hydroxypyruvate => CO2 + Glycolaldehyde (rxn01014, EC 4.1.1.40)
- H2O + O2 + Aminoethanol => NH3 + H2O2 + Glycolaldehyde (rxn01072, EC 1.4.3.8)
- NAD + 1,2-Ethanediol <=> NADH + H+ + Glycolaldehyde (rxn01305, EC 1.1.1.77)
- 2-Dehydro-3-deoxy-D-pentonate <=> Pyruvate + Glycolaldehyde (rxn01306, EC 4.1.2.28)
- 2-dehydro-3-deoxy-L-arabinonate <=> Pyruvate + Glycolaldehyde (rxn01307, EC 4.1.2.18, 4.1.2.28)
- L-Xylulose 1-phosphate <=> Glycerone-phosphate + Glycolaldehyde (rxn01308, EC 4.1.2.19)
- Dihydroneopterin <=> Glycolaldehyde + 6-hydroxymethyl dihydropterin (rxn02504, EC 4.1.2.25)
- O2 + FMNH2 + Isethionate => H2O + FMN + Sulfite + Glycolaldehyde (rxn08467, EC 1.14.14.5)
- H+ + AIR => Phosphate + Glycolaldehyde + Toxopyrimidine (rxn09633)
- Glycolaldehyde [outside] <=> Glycolaldehyde [inside] (rxn09680)
- H2O + AIR <=> 0.5 O2 + Phosphate + H+ + Glycolaldehyde + Toxopyrimidine (rxn09997)
- Pyridoxol => 2-Oxobutyrate + Glycolaldehyde + Alanine (rxn11664)
- Dihydroneopterin <=> Glycolaldehyde + 2-amino-6-(hydroxymethyl)-7,8-dihydropteridin-4-ol (rxn12952)
- Pyridoxol => L-Alanine + 2-Oxobutyrate + Glycolaldehyde (rxn15553)
- Pyridoxol => 2-Oxobutyrate + D-Alanine + Glycolaldehyde (rxn15554)
- D-ribulose-1-P <=> Glycerone-phosphate + Glycolaldehyde (rxn19443)
- 7,8-dihydromonapterin <=> Glycolaldehyde + 6-hydroxymethyl dihydropterin (rxn21163, EC 4.1.2.25)
- 5-Dehydrogluconate <=> Glycolaldehyde + L-threo-tetruronate (rxn22395)
- 4-Hydroxy-L-threonine <=> Glycine + Glycolaldehyde (rxn26435, EC 4.1.2.-)
- Dihydroneopterin <=> Glycolaldehyde + 6-hydroxymethyl dihydropterin (rxn30011)
- H2O2 + 1-(3,4-dimethoxyphenyl)-2-(2-methoxyphenoxy)propane-1,3-diol => H2O + Glycolaldehyde + Guaiacol + Veratraldehyde (rxn44167, EC 1.11.1.14)
- H2O2 + 1-(4-hydroxy-3-methoxyphenyl)-2-(2-methoxyphenoxy)propane-1,3-diol => H2O + Glycolaldehyde + Vanillin + Guaiacol (rxn45935)
- O2 + H+ + Choline + NADH-P-OR-NOP <=> H2O + Glycolaldehyde + (CH3)3N + NAD-P-OR-NOP (rxn46456)
- O2 + Dihydroneopterin => Formate + H+ + Glycolaldehyde + 7,8-dihydroxanthopterin (rxn46886, EC 1.13.11.81)
- O2 + Dihydroneopterin => Formate + H+ + Glycolaldehyde + 7,8-dihydroxanthopterin (rxn52062)
- NADH + O2 + H+ + Choline => H2O + NAD + Glycolaldehyde + (CH3)3N (rxn54481)
- 1,2-Ethanediol + 2 Cytochromes-C550-Ox <=> 2 H+ + Glycolaldehyde + 2 Cytochromes-C550-Red (rxn58189)
Consumed in:
- H2O + NAD + Glycolaldehyde => NADH + 2 H+ + Glycolate (rxn00979, EC 1.2.1.21)
- Glycolaldehyde <=> Pyridoxol (rxn04072)
- NAD + Glycolaldehyde => NADH + Glycolate (rxn30685)
- Glycolaldehyde + Acceptor <=> H+ + Glycolate + Donor-H2 (rxn41185, EC 1.2.99.-)
- NADPH + H+ + Glycolaldehyde <=> NADP + 1,2-Ethanediol (rxn43611)
- Glycolaldehyde + NAD-P-OR-NOP <=> H+ + Glyoxal + NADH-P-OR-NOP (rxn47674)